Cabp2 (MGI:MGI:1352749)
Organism: Mus musculus
Type: Gene Ontology causal activity model

Other statements:
- Cabp2 (located in Golgi apparatus) [GO_REF:0000008]
- Cabp2 (located in plasma membrane) [GO_REF:0000008]